ACOX2 (Homo sapiens): relations recorded in Comparative Toxicogenomics Database
Gene-to-gene relations here were derived automatically, often by joining two papers through a shared chemical. They need not mean that one gene acts on the other.

ACOX2 has its expression controlled by PIK3CA [PMID 20453058]; PPARA [PMID 28242381].
ACOX2 is affected by 1-chloro-2,4-dinitrobenzene [PMID 16314067]; 2,3,7,8-tetrachlorodibenzodioxine [PMID 21215274, 21632981, 33956508]; 3-methylcholanthrene [PMID 20348232]; 4,4'-sulfonyldiphenol [PMID 34186270]; 5-aza-2'-deoxycytidine [PMID 23300844]; CGP 52608 [PMID 28238834]; Copper [PMID 20971185]; GW 4064 [PMID 30611723]; GW 7647 [PMID 30611723]; Gold [PMID 36057382]; N(alpha)-methyl-L-tryptophan [PMID 31054353]; N-Nitrosopyrrolidine [PMID 32234424]; O-methyleugenol [PMID 32234424]; aflatoxin B1 [PMID 20106945, 22100608, 27153756]; benzamides [PMID 28242381]; benzo[a]pyrene [PMID 27901495, 32234424]; bisphenol F [PMID 34186270]; cadmium atom [PMID 35301059]; calcitriol [PMID 21592394]; cisplatin [PMID 23300844]; copper(II) sulfate [PMID 19549813]; cyclosporin A [PMID 19224547, 20106945, 25562108]; difenoconazole [PMID 33575850]; doxorubicin [PMID 19915844, 29803840]; farnesol [PMID 30611723].
ACOX2 is affected by fludioxonil [PMID 33575850]; isotretinoin [PMID 20436886]; nickel atom [PMID 24768652, 25583101]; nickel sulfate [PMID 16314067]; obeticholic acid [PMID 27939613]; oleic acid [PMID 30611723]; paracetamol [PMID 17202762, 26690555, 29067470]; perfluorononanoic acid [PMID 32588087]; perfluorooctanoic acid [PMID 19162173, 32068100]; pirinixic acid [PMID 28242381]; propiconazole [PMID 33575850]; quercetin [PMID 21632981]; sodium arsenite [PMID 29301061, 37682722]; sunitinib [PMID 31533062]; testosterone [PMID 21592394]; valproic acid [PMID 17292431, 19224547, 25979313, 28001369, 29501571, 35594946].
ACOX2 is in a complex with AHR; RORA.